AraC regulon
Erwinia carotovora subsp. atroseptica SCRI1043, RegPrecise 3

Biological process: Arabinose utilization
Effector: Arabinose
Regulator family: AraC
Regulator locus tag: ECA2270
Regulog: AraC - Enterobacterales
Regulator type: Transcription factor
Regulation mode: activator (repressor)
Size: 6 genes in 2 operons
Method: comparative genomics reconstruction; positions are relative to the first gene's start codon

Regulated operons:
Operon araB-araA
  Sites: TGACAGGTTTGTGCATA-(4)-TAGCAAATTTAACCAAT at -176 (score 7.1); CGACAGAAAAATACATA-(4)-TAGCTAACCACTCCTAA at -101 (score 6.4)
  araB (ECA2274): Ribulokinase (EC 2.7.1.16)
  araA (ECA2275): L-arabinose isomerase (EC 5.3.1.4)
Operon araF-araG-araH-araC
  Sites: TTAGGAGTGGTTAGCTA-(4)-TATGTATTTTTCTGTCG at -310 (score 6.4); ATTGGTTAAATTTGCTA-(4)-TATGCACAAACCTGTCA at -235 (score 7.1)
  araF (ECA2273): L-arabinose-binding periplasmic protein precursor AraF (TC 3.A.1.2.2)
  araG (ECA2272): L-arabinose transport ATP-binding protein AraG (TC 3.A.1.2.2)
  araH (ECA2271): L-arabinose transport system permease protein (TC 3.A.1.2.2)
  araC (ECA2270): Arabinose operon regulatory protein, AraC family
